AMP biosynthesis via de novo pathway in Enterobacter sp. (strain 638)

Class: Purine metabolism

Sub-pathway: AMP from IMP
Step 1 of 2: Adenylosuccinate synthetase, gene purA (Ent638_0360), UniProt A4W5R8, EC 6.3.4.4
  IMP + L-aspartate + GTP = N(6)-(1,2-dicarboxyethyl)-AMP + GDP + phosphate + 2 H(+) [RHEA:15753]
  Cofactors: Mg(2+)
  Location: Cytoplasm
  Function: Plays an important role in the de novo pathway of purine nucleotide biosynthesis. Catalyzes the first committed step in the biosynthesis of AMP from IMP.
  Evidence for the pathway: by sequence model
